madecassoside
Mus musculus, Comparative Toxicogenomics Database, MeSH C093443

Interactions in context:
- madecassoside inhibits the reaction [Cisplatin results in increased expression of BAX mRNA] (PMID 37087747)
- madecassoside inhibits the reaction [Cisplatin results in increased expression of BAX protein] (PMID 37087747)
- madecassoside inhibits the reaction [Cisplatin results in increased expression of and results in increased cleavage of CASP3 protein] (PMID 37087747)
- madecassoside inhibits the reaction [Cisplatin results in increased expression of HAVCR1 mRNA] (PMID 37087747)
- madecassoside inhibits the reaction [Cisplatin results in increased expression of LCN2 mRNA] (PMID 37087747)
- madecassoside inhibits the reaction [Cisplatin results in increased expression of LCN2 protein] (PMID 37087747)
- madecassoside inhibits the reaction [Cisplatin results in increased phosphorylation of MAPK1 protein] (PMID 37087747)
- madecassoside inhibits the reaction [Cisplatin results in increased phosphorylation of MAPK14 protein] (PMID 37087747)

Effects on cell and tissue processes:
- madecassoside inhibits the reaction [Cisplatin results in increased positive regulation of apoptotic process], in Kidney (PMID 37087747)
- madecassoside inhibits the reaction [Cisplatin results in increased positive regulation of inflammatory response], in Kidney (PMID 37087747)
- madecassoside inhibits the reaction [[Cisplatin results in increased positive regulation of reactive oxygen species biosynthetic process] which results in increased abundance of Malondialdehyde], in Kidney (PMID 37087747)
- madecassoside inhibits the reaction [Cisplatin affects renal tubule morphogenesis], in Kidney (PMID 37087747)
